MNXR129530: aldehyde dehydrogenase [NAD(P)(+)]

Reaction: 3-[Amino-[bis(2-chloroethyl)amino]phosphoryl]oxypropanoate (MNXM164208) + NADPH (MNXM738702) = Aldophosphamide (MNXM2968) + NADP(+) (MNXM5) + H2O (WATER)
Not balanced or not checked.
Compounds:
- 3-[Amino-[bis(2-chloroethyl)amino]phosphoryl]oxypropanoate (MNXM164208; sabiorkM:25059)
- NADPH (MNXM738702; chebi:57783), C21H26N7O17P3, charge -4, SMILES NC(=O)C1=CN([C@@H]2O[C@H](COP(=O)([O-])OP(=O)([O-])OC[C@H]3O[C@@H](N4C=NC5=C4N=CN=C5N)[C@H](OP(=O)([O-])[O-])[C@@H]3O)[C@@H](O)[C@H]2O)C=CC1
- Aldophosphamide (MNXM2968; chebi:2560), C7H15Cl2N2O3P, charge 0, SMILES NP(=O)(OCCC=O)N(CCCl)CCCl
- NADP(+) (MNXM5; chebi:58349), C21H25N7O17P3, charge -3, SMILES NC(=O)C1=CC=C[N+]([C@@H]2O[C@H](COP(=O)([O-])OP(=O)([O-])OC[C@H]3O[C@@H](N4C=NC5=C4N=CN=C5N)[C@H](OP(=O)([O-])[O-])[C@@H]3O)[C@@H](O)[C@H]2O)=C1
- H2O (WATER; mnx:WATER), H2O, charge 0, SMILES [H]O[H]
EC numbers: 1.2.1.5 (aldehyde dehydrogenase [NAD(P)(+)])

The same reaction in each source database:
- SABIO-RK 10221: H2O + NADP+ + Aldophosphamide = H+ + NADPH + 3-[Amino-[bis(2-chloroethyl)amino]phosphoryl]oxypropanoate
